Organism: Homo sapiens
Source: CollecTRI2
Regulator class: candidate transcription cofactor
Content: signed links from curated resources and from text mining of abstracts (ExTRI2); counts in brackets are statements of an increase or a decrease

Activated targets (2):
- BRAP (BRCA1 associated protein): ExTRI2; PMID 38169666
- HDAC9 (histone deacetylase 9): ExTRI2; PMID 23460338

Regulator: C6orf89 (chromosome 6 open reading frame 89)
